MNXR101179: Lysophospholipase L2 (acyltransferase, 2-acyl-glycerophosphoglycerol, n-C16:0)

Reaction: sn-glycero-3-phospho-(1'-rac-glycerol) + H(+) + Acyl phosphatidylglycerol (n-C16:0) = 2-hexadecanoyl-sn-glycero-3-phospho-(1'-sn-glycerol) + dipalmitoyl phosphatidylglycerol
Mass and charge balanced.
Compounds:
- sn-glycero-3-phospho-(1'-rac-glycerol) (MNXM1106891; chebi:84515), C6H14O8P, charge -1, SMILES O=P([O-])(OCC(O)CO)OC[C@H](O)CO
- H(+) (MNXM1; mnx:PROTON), H, charge 1, SMILES [H+]
- Acyl phosphatidylglycerol (n-C16:0) (MNXM735478; biggM:apg160), C54H104O11P, charge -1, SMILES CCCCCCCCCCCCCCCC(=O)OCC(O)COP(=O)([O-])OCC(COC(=O)CCCCCCCCCCCCCCC)OC(=O)CCCCCCCCCCCCCCC
- 2-hexadecanoyl-sn-glycero-3-phospho-(1'-sn-glycerol) (MNXM34740; slm:000046415), C22H44O9P, charge -1, SMILES CCCCCCCCCCCCCCCC(=O)O[C@H](CO)COP(=O)([O-])OC[C@@H](O)CO
- dipalmitoyl phosphatidylglycerol (MNXM734041; chebi:60724), C38H75O10P, charge 0, SMILES CCCCCCCCCCCCCCCC(=O)OCC(COP(=O)(O)OCC(O)CO)OC(=O)CCCCCCCCCCCCCCC

The same reaction in each source database:
- BiGG LPLIPAL2ATG160 (Lysophospholipase L2 (acyltransferase, 2-acyl-glycerophosphoglycerol, n-C16:0)): Acyl phosphatidylglycerol (n-C16:0) + Glycerophosphoglycerol = 2-Acyl-sn-glycero-3-phosphoglycerol (n-C16:0) + Phosphatidylglycerol (dihexadecanoyl, n-C16:0)
